A KEGG ortholog group

## Functional classification
* KEGG Orthology (KO) > Brite Hierarchies > Protein families: signaling and cellular processes > Cytokines and neuropeptides
* Cytokines and neuropeptides > Neuropeptides > Unclassified

This ortholog is neurexophilin-3.
KEGG ortholog K16658
Symbol: NXPH3

## Genes in model organisms
* Homo sapiens (human): NXPH3
* Mus musculus (house mouse): Nxph3
* Rattus norvegicus (rat): Nxph3

## References
* Missler M and Sudhof TC. Neurexophilins form a conserved family of neuropeptide-like glycoproteins. J Neurosci 18:3630-8 (1998) PMID:9570794
